Organism: Homo sapiens
Source: PhosphoSitePlus regulatory sites

Modified sites with a known effect (3):
- Y256 phosphorylation: RETSKVIyDFIEKTG | domain PBD | function: activity, induced; molecular association, regulation; phosphorylation | process: cell adhesion, induced; cytoskeletal reorganization | protein binding: N-WASP (induced) | PMID 20146487; 20940394; 21097841; 34369620; 38105232
- S484 phosphorylation: KRSKAIHsSDEDEDE | function: activity, induced; molecular association, regulation; intracellular localization; phosphorylation | process: cell motility, induced; cytoskeletal reorganization | protein binding: PAK4 (induced) | PMID 21097841; 21898535; 29100370
- S485 phosphorylation: RSKAIHSsDEDEDED | function: molecular association, regulation; intracellular localization; phosphorylation | process: cell motility, induced; cytoskeletal reorganization | protein binding: PAK4 (induced) | PMID 21898535; 29100370

Protein: WASL (WASP like actin nucleation promoting factor)
Protein type: Adaptor/scaffold; Motility/polarity/chemotaxis
UniProt: O00401
